MNXR147178: S-adenosyl-L-methionine:1D-myo-inositol 1-O-methyltransferase

Reaction: S-adenosyl-L-homocysteine (MNXM1102167) + H(+) (MNXM1) + 1D-1-O-methyl-myo-inositol (MNXM4260) = myo-inositol (MNXM1105941) + S-adenosyl-L-methionine (MNXM1363767)
Mass and charge balanced.
Compounds:
- S-adenosyl-L-homocysteine (MNXM1102167; chebi:57856), C14H20N6O5S, charge 0, SMILES NC1=NC=NC2=C1N=CN2[C@@H]1O[C@H](CSCC[C@H]([NH3+])C(=O)[O-])[C@@H](O)[C@H]1O
- H(+) (MNXM1; mnx:PROTON), H, charge 1, SMILES [H+]
- 1D-1-O-methyl-myo-inositol (MNXM4260; chebi:18427), C7H14O6, charge 0, SMILES CO[C@@H]1[C@H](O)[C@H](O)[C@@H](O)[C@H](O)[C@H]1O
- myo-inositol (MNXM1105941; chebi:17268), C6H12O6, charge 0, SMILES O[C@H]1[C@H](O)[C@@H](O)[C@H](O)[C@@H](O)[C@H]1O
- S-adenosyl-L-methionine (MNXM1363767; chebi:59789), C15H23N6O5S, charge 1, SMILES C[S+](CC[C@H]([NH3+])C(=O)[O-])C[C@H]1O[C@@H](N2C=NC3=C2N=CN=C3N)[C@H](O)[C@@H]1O
EC numbers: 2.1.1.40 (inositol 1-methyltransferase)

The same reaction in each source database:
- KEGG R01188 (S-adenosyl-L-methionine:1D-myo-inositol 1-O-methyltransferase): S-Adenosyl-L-methionine + myo-Inositol <=> S-Adenosyl-L-homocysteine + D-Bornesitol
- MetaCyc MYO-INOSITOL-3-O-METHYLTRANSFERASE-RXN: S-adenosyl-L-methionine + myo-inositol => H+ + S-adenosyl-L-homocysteine + D-bornesitol
- Rhea 17565: myo-inositol + S-adenosyl-L-methionine = 1D-1-O-methyl-myo-inositol + S-adenosyl-L-homocysteine + H(+)
- ModelSEED rxn00884 (S-adenosyl-L-methionine:1D-myo-inositol 1-O-methyltransferase; R01188; S-Adenosyl-L-methionine:myo-inositol 1-O-methyltransferase; S-adenosyl-L-methionine:myo-inositol 3-O-methyltransferase; S-adenosylmethionine:myo-inositol 3-methyltransferase; inositol 1-methyltransferase; inositol 3-O-methyltransferase (name based on 1L-numbering system and not 1D-numbering); inositol D-1-methyltransferase; myo-inositol 3-O-methyltransferase): S-Adenosyl-L-methionine + L-Inositol = S-Adenosyl-homocysteine + H+ + 1-O-Methyl-myo-inositol
